Text mining of the figure suggests these Homo sapiens genes: DAB1, C2, VLDLR, APOE, ITSN1

Paper: PMC5448185
Pathway figure: The role of ITSN1 in Reelin signaling in the forebrain
